Organism: Salmonella paratyphi A (strain ATCC 9150 / SARB42)

Sub-pathway: L-glutamate and succinate from L-arginine
Step 1 of 5: Arginine N-succinyltransferase, gene astA (SPA1540), UniProt Q5PHB9, EC 2.3.1.109
  succinyl-CoA + L-arginine = N(2)-succinyl-L-arginine + CoA + H(+) [RHEA:15185]
  Evidence for the pathway: by sequence model
Step 2 of 5: N-succinylarginine dihydrolase, gene astB (SPA1538), UniProt Q5PHC1, EC 3.5.3.23
  N(2)-succinyl-L-arginine + 2 H2O + 2 H(+) = N(2)-succinyl-L-ornithine + 2 NH4(+) + CO2 [RHEA:19533]
  Evidence for the pathway: by sequence model
Step 3 of 5: Succinylornithine transaminase, gene astC (SPA1541), UniProt Q5PHC8, EC 2.6.1.81
  N(2)-succinyl-L-ornithine + 2-oxoglutarate = N-succinyl-L-glutamate 5-semialdehyde + L-glutamate [RHEA:16953]
  Cofactors: pyridoxal 5'-phosphate
  Function: Catalyzes the transamination of N(2)-succinylornithine and alpha-ketoglutarate into N(2)-succinylglutamate semialdehyde and glutamate. Can also act as an acetylornithine aminotransferase.
  Evidence for the pathway: by sequence model
Step 4 of 5: N-succinylglutamate 5-semialdehyde dehydrogenase, gene astD (SPA1539), UniProt Q5PHC0, EC 1.2.1.71
  N-succinyl-L-glutamate 5-semialdehyde + NAD(+) + H2O = N-succinyl-L-glutamate + NADH + 2 H(+) [RHEA:10812]
  Evidence for the pathway: by sequence model
Step 5 of 5: Succinylglutamate desuccinylase, gene astE (SPA1537), UniProt Q5PHC2, EC 3.5.1.96
  N-succinyl-L-glutamate + H2O = L-glutamate + succinate [RHEA:15169]
  Cofactors: Zn(2+)
  Function: Transforms N(2)-succinylglutamate into succinate and glutamate.
  Evidence for the pathway: by sequence model

Pathway: L-arginine degradation via AST pathway (amino-acid degradation) in Salmonella paratyphi A (strain ATCC 9150 / SARB42).
